Relations of Homo sapiens alpha-D-Galp-(1->3)-[alpha-L-Fucp-(1->2)]-beta-D-Galp-(1->3)-beta-D-GlcpNAc-(1->3)-beta-D-Galp-(1->4)-beta-D-Glcp-(1->1')-Cer in Recon X, through Pathway Commons
Pathway Commons derived these pairs by rule from the database's reactions. Any PMIDs belong to those reactions, and may not test the pair.

alpha-D-Galp-(1->3)-[alpha-L-Fucp-(1->2)]-beta-D-Galp-(1->3)-beta-D-GlcpNAc-(1->3)-beta-D-Galp-(1->4)-beta-D-Glcp-(1->1')-Cer is produced from UDP-D-galactose(2-) [PMID 2121736, 11421346, 12198488].
alpha-D-Galp-(1->3)-[alpha-L-Fucp-(1->2)]-beta-D-Galp-(1->3)-beta-D-GlcpNAc-(1->3)-beta-D-Galp-(1->4)-beta-D-Glcp-(1->1')-Cer reacts with GDP-L-fucose(2-) [PMID 1977660, 12424536, 12493760].